# RRP15
Organism: Homo sapiens
Identifier: Q9Y3B9
Protein name: RRP15-like protein

Regulation collected from pathway and interaction resources:
AR (Androgen receptor) regulates transcription of RRP15 [HTRIdb; PMID 20610535]

Intercellular roles and location: intracellular